An enzyme

Reaction
Specifically hydrolyses mismatched double-stranded DNA and polynucleotides, releasing free uracil

This enzyme is double-stranded uracil-DNA glycosylase.
EC 3.2.2.28
Class: Hydrolases > Glycosylases > Hydrolysing N-glycosyl compounds
Systematic name: uracil-double-stranded DNA deoxyribohydrolase (uracil-releasing)
Also called: Mug; double-strand uracil-DNA glycosylase; Dug; dsUDG; double-stranded DNA specific UDG; dsDNA specific UDG; UdgB (ambiguous); G:T/U mismatch-specific DNA glycosylase; UDG (ambiguous)

Comment
No activity on DNA containing a T/G mispair or single-stranded DNA containing either a site-specific uracil or 3,N4-ethenocytosine residue [2], significant role for double-stranded uracil-DNA glycosylase in mutation avoidance in non-dividing E. coli [3]. Uracil-DNA glycosylases are widespread enzymes that are found in all living organisms. Uracil-DNA glycosylase (EC 3.2.2.27) and EC 3.2.2.28 form a central part of the DNA-repair machinery since they initiate the DNA base-excision repair pathway by hydrolysing the N-glycosidic bond between uracil and the deoxyribose sugar thereby catalysing the removal of mis-incorporated uracil from DNA.

Orthologs
double-stranded uracil-DNA glycosylase (mug, K03649): human TDG; E. coli mug

History
EC 3.2.2.28 created 2009

References
Barrett TE et al. Crystal structure of a thwarted mismatch glycosylase DNA repair complex. EMBO J 18:6599-609 (1999) PMID:10581234
Sung JS and Mosbaugh DW. Escherichia coli double-strand uracil-DNA glycosylase: involvement in uracil-mediated DNA base excision repair and stimulation of activity by endonuclease IV. Biochemistry 39:10224-35 (2000) PMID:10956012
Mokkapati SK et al. Escherichia coli DNA glycosylase Mug: a growth-regulated enzyme required for mutation avoidance in stationary-phase cells. Mol Microbiol 41:1101-11 (2001) PMID:11555290
